Taurodeoxycholate (cpd03244) in ModelSEED biochemistry

formula C26H44NO6S, charge -1, mass 498.0; SMILES C[C@H](CCC(=O)NCCS(=O)(=O)[O-])[C@H]1CC[C@H]2[C@@H]3CC[C@@H]4C[C@H](O)CC[C@]4(C)[C@H]3C[C@H](O)[C@]12C; InChIKey AWDRATDZQPNJFN-VAYUFCLWSA-M

Synonyms: 2-[(3alpha,12alpha-dihydroxy-24-oxo-5beta-cholan-24-yl)amino]ethanesulfonate; Taurodeoxycholic acid

KEGG C05463; MetaCyc CPD-12457; ChEBI 36261

Formed in:
- H2O [inside] + ATP [inside] + Taurodeoxycholate [inside] => ADP [inside] + Phosphate [inside] + H+ [inside] + Taurodeoxycholate [outside] (rxn52883)
Consumed in:
- H2O + Taurodeoxycholate <=> Taurine + Deoxycholate (rxn03095, EC 3.5.1.24)